Compound: 12ADT
KEGG compound C21579
Also called: 8-O-(12-Aminododecanoyl)-8-O-debutanoyl thapsigargin

Properties
* Formula: C42H67NO12
* Exact mass: 777.4663
* Mol weight: 777.98

Cross-references
* PubChem: 340076560
